Pathway figure: Scheme of PGF2A/FP pathway involved in pathogenesis of cardiovascular disease
Paper: PG F2α Receptor: A Promising Therapeutic Target for Cardiovascular Disease. Jian Zhang, et al. Front Pharmacol. 2010;1:116. PMC3095374, F2

Caption: Scheme of PGF2α/FP pathway involved in pathogenesis of cardiovascular disease. Cardiac fibroblasts derived PGF2α induces cardiac hypertrophy, fibrosis and arrhythmia through FP receptor in adjacent cardiomyocytes (CMs); PGF2α stimulates renin release from juxtaglomerular granular cells (JGCs) by FP receptor in an autocrine fashion, and activate renin–angiotensin–aldosterone system (RAAS) to elevate blood pressure through enhancing salt/water reabsorption in kidney and constricting blood vessels directly via Angiotensin II (Ang II); PGF2α promotes resistance artery constriction through FP in smooth muscle cells (SMCs), which eventually increases blood pressure and contributes to atherosclerosis; Activated RAAS also accelerates atherosclerosis. JGA, juxtaglomerular apparatus; AGT, angiotensinogen; ACE, angiotensin-converting enzyme; ALD, aldosterone.
